MNXR196719: reaction in the MetaNetX namespace

Reaction: Premithramycin B + H(+) + O2 + NADPH = premithramycin B-lactone + NADP(+) + H2O
Mass and charge balanced.
Compounds:
- Premithramycin B (MNXM1372564; chebi:32050), C53H72O24, charge 0, SMILES CO[C@@H]1C(O)=C(C(C)=O)C(=O)[C@@]2(O[C@H]3C[C@@H](O[C@H]4C[C@@H](O[C@H]5C[C@](C)(O)[C@H](O)[C@@H](C)O5)[C@@H](O)[C@@H](C)O4)[C@H](O)[C@@H](C)O3)C(=O)C3=C(O)C4=C(O)C(C)=C(O[C@H]5C[C@@H](O[C@H]6C[C@@H](O)[C@H](O)[C@@H](C)O6)[C@H](O)[C@@H](C)O5)C=C4C=C3C[C@@H]12
- H(+) (MNXM1; mnx:PROTON), H, charge 1, SMILES [H+]
- O2 (MNXM735438; chebi:15379), O2, charge 0, SMILES O=O
- NADPH (MNXM738702; chebi:57783), C21H26N7O17P3, charge -4, SMILES NC(=O)C1=CN([C@@H]2O[C@H](COP(=O)([O-])OP(=O)([O-])OC[C@H]3O[C@@H](N4C=NC5=C4N=CN=C5N)[C@H](OP(=O)([O-])[O-])[C@@H]3O)[C@@H](O)[C@H]2O)C=CC1
- premithramycin B-lactone (MNXM1372607; chebi:234383), C53H72O25, charge 0, SMILES CO[C@@H]1C(O)=C(C(C)=O)OC(=O)[C@@]2(O[C@H]3C[C@@H](O[C@H]4C[C@@H](O[C@H]5C[C@](C)(O)[C@H](O)[C@@H](C)O5)[C@@H](O)[C@@H](C)O4)[C@H](O)[C@@H](C)O3)C(=O)C3=C(O)C4=C(O)C(C)=C(O[C@H]5C[C@@H](O[C@H]6C[C@@H](O)[C@H](O)[C@@H](C)O6)[C@H](O)[C@@H](C)O5)C=C4C=C3C[C@@H]12
- NADP(+) (MNXM5; chebi:58349), C21H25N7O17P3, charge -3, SMILES NC(=O)C1=CC=C[N+]([C@@H]2O[C@H](COP(=O)([O-])OP(=O)([O-])OC[C@H]3O[C@@H](N4C=NC5=C4N=CN=C5N)[C@H](OP(=O)([O-])[O-])[C@@H]3O)[C@@H](O)[C@H]2O)=C1
- H2O (WATER; mnx:WATER), H2O, charge 0, SMILES [H]O[H]
EC numbers: 1.14.13

The same reaction in each source database:
- MetaCyc RXN-13382: premithramycin B + dioxygen + NADPH + H+ => premithramycin B lactone + H2O + NADP+
